Adhesion G protein-coupled receptors, subfamily D
Organism: Homo sapiens
Source: HGNC, mainclass

Members (2):
ADGRD1, ADGRD2